Pathway: CMP-3-deoxy-D-manno-octulosonate biosynthesis
Organism: Shigella dysenteriae serotype 1 (strain Sd197)

Class: Nucleotide-sugar biosynthesis

Sub-pathway: CMP-3-deoxy-D-manno-octulosonate from 3-deoxy-D-manno-octulosonate and CTP
Step 1 of 1: 3-deoxy-manno-octulosonate cytidylyltransferase, gene kdsB (SDY_2340), UniProt Q32E38, EC 2.7.7.38
  3-deoxy-alpha-D-manno-oct-2-ulosonate + CTP = CMP-3-deoxy-beta-D-manno-octulosonate + diphosphate [RHEA:23448]
  Location: Cytoplasm
  Function: Activates KDO (a required 8-carbon sugar) for incorporation into bacterial lipopolysaccharide in Gram-negative bacteria.
  Evidence for the pathway: by sequence model
